Module M28: tryptophan catabolic process to kynurenine
Pseudomonas aeruginosa PAO1, Abasy Atlas

Enriched processes: tryptophan catabolic process to kynurenine (GO:0019441, q = 3.1e-07); anthranilate metabolic process (GO:0043420, q = 1.6e-04)
Method: natural decomposition of the regulatory network into locally independent modules

Genes:
- PA2079
- PA2082
- kynA: L-tryptophan:oxygen 2,3-oxidoreductase KynA
- kynB: kynurenine formamidase, KynB
- kynU: kynureninase KynU
